Organism: Homo sapiens
Source: HTRIdb
Content: experimentally verified transcription factor binding to human genes, grouped by technique and paper

Electrophoretic Mobility Shift Assay, PMID 11387316 (1):
- ABCB11 (ATP binding cassette subfamily B member 11)

Electrophoretic Mobility Shift Assay, PMID 12806625 (1):
UGT2B4

Transcription factor: NR1H4 (nuclear receptor subfamily 1 group H member 4)
